Automatic matches of the figure's words to Homo sapiens gene names (unchecked): MAML3, TNFSF14

Caption: A diagram showing glucosinolate metabolism and heat map of related genes in 6-day-old sprouts under red or blue light at the 16h-light/8h-dark regime. Three biosynthetic processes including (I) chain elongation, (II) core structure formation, and (III) side-chain secondary modification were illustrated. The light green part is for the synthesis of aliphatic glucosinolate, and the pink part is for the synthesis of indolic glucosinolate. The SUR1 and UGT74B1 in blue font represent genes function in both aliphatic and indolic glucosinolate biosynthetic pathways. The solid arrows represent the glucosinolate biosynthetic pathway, the dash arrow is for unknown pathway, and the asterisks (*) represent the significantly differentially expressed genes in HHR (vs. HHB). HHR, Chinese kale sprouts under red and blue light at the ratio of 10:0; HHB, Chinese kale sprouts under red and blue light at the ratio of 0:10. The gene expression data were from libraries of HHR and HHB, each library containing three biological replicates.
Paper: Effect of Photoperiod on Chinese Kale (Brassica alboglabra) Sprouts Under White or Combined Red and Blue Light. Jiaxuan Chen, et al. Front Plant Sci. 2020;11:589746. PMC7835638, F5
Pathway figure: Diagram showing glucosinolate metabolism and heat map of related genes in 6-day-old sprouts under red or blue light at the 16h-light/8h-dark regime
